EC 3.1.3.32: polynucleotide 3'-phosphatase (BRENDA) (part 3 of 3)
Reaction: a 3'-phosphopolynucleotide + H2O = a polynucleotide + phosphate

Protein in Saccharomyces mikatae: TPP1 (Q9HET9) [Vance 2001]
Natural substrates and products in Saccharomyces mikatae: acts in the repair of damaged DNA [Vance 2001]
Substrates and products in Saccharomyces mikatae: dsDNA + H2O -> ? [Vance 2001]; removes 3-phosphates from nicks and single-nucleotide gaps with equal efficiency, inactive on single-stranded oligonucleotides [Vance 2001]
Metals and ions in Saccharomyces mikatae: MgCl2 (required, best at 10 mM) [Vance 2001]; MnCl2 (can replace MnCl2, at 1 mM) [Vance 2001]; not stimulating: Ca2+, Co2+, Ni2+, Zn2+ [Vance 2001]; NaCl (best stimulation at 100 mM, inhibitory above 200 mM) [Vance 2001]
Inhibitors (-) in Saccharomyces mikatae: NaCl (best stimulation at 100 mM, inhibitory above 200 mM) [Vance 2001]
pH range in Saccharomyces mikatae: 6-9 [Vance 2001]

Protein in Bos taurus: studied in [Jilani 1999b]
Substrates and products in Bos taurus: thymidine 3'-monophosphate + H2O -> thymidine + phosphate [Jilani 1999b]
Specific activity in Bos taurus: 1.8 µmol/min/mg (substrate thymidine 3'-monophosphate) [Jilani 1999b]
Source tissue in Bos taurus: thymus [Jilani 1999b]
Subunits in Bos taurus: monomer (1 * 60000, SDS-PAGE) [Jilani 1999b]
Molecular weight in Bos taurus: 60000 Da (gel filtration) [Jilani 1999b]

Protein in Arabidopsis thaliana: ZDP (Q84JE8) [Petrucco 2002]
Reaction and mechanism in Arabidopsis thaliana: a 3'-phosphopolynucleotide + H2O = a polynucleotide + phosphate (mechanism) [Petrucco 2002]
Substrates and products in Arabidopsis thaliana: DNA with single-strand breaks + H2O -> ? [Petrucco 2002]
Subunits in Arabidopsis thaliana: x * 73000, SDS-PAGE of recombinant His6-tagged enzyme [Petrucco 2002]
Molecular weight in Arabidopsis thaliana: 73000 Da (x * 73000, SDS-PAGE of recombinant His6-tagged enzyme) [Petrucco 2002]
Names used in Arabidopsis thaliana: AtZDP [Petrucco 2002]

Protein in Saccharomyces cerevisiae: studied in [Zhu 2006]
Substrates and products in Saccharomyces cerevisiae: 3'-phospho-5'-hydroxy-DNA -> ? [Zhu 2006]
Names used in Saccharomyces cerevisiae: PNKP [Zhu 2006]; polynucleotide kinase-phosphatase [Zhu 2006]; Tpp1 [Zhu 2006]

Names used in unnamed organism: 3'-phosphatase Escherichia phage JS98 [Zuber 2007]
Organism in unnamed organism: Escherichia phage JS98 A8R9L0 polynucleotide 5'-kinase and 3'-phosphatase [Zuber 2007]

References:
[Jilani 1999b] Jilani, A.; Slack, C.; Matheos, D.; Zannis-Hadjopoulos, M.; Lasko, D.D. Purification of a polynucleotide kinase from calf thymus, comparison of its 3-phosphatase domain with T4 polynucleotide kinase, and investigation of its effect on DNA replication in vitro (1999), J. Cell. Biochem., 73, 188-203.
[Vance 2001] Vance, J.R.; Wilson, T.E. Uncoupling of 3'-phosphatase and 5'-kinase functions in budding yeast. Characterization of Saccharomyces cerevisiae DNA 3'-phosphatase (TPP1) (2001), J. Biol. Chem., 276, 15073-15081.
[Petrucco 2002] Petrucco, S.; Volpi, G.; Bolchi, A.; Rivetti, C.; Ottonello, S. A nick-sensing DNA 3'-repair enzyme from Arabidopsis (2002), J. Biol. Chem., 277, 23675-23683.
[Zuber 2007] Zuber, S.; Ngom-Bru, C.; Barretto, C.; Bruttin, A.; Brussow, H.; Denou, E. Genome analysis of phage JS98 defines a fourth major subgroup of T4-like phages in Escherichia coli (2007), J. Bacteriol., 189, 8206-8214.
[Zhu 2006] Zhu, H.; Shuman, S. Substrate specificity and structure-function analysis of the 3-phosphoesterase component of the bacterial NHEJ protein, DNA ligase D (2006), J. Biol. Chem., 281, 13873-13881.